Relations of Homo sapiens PPIAP66 in Comparative Toxicogenomics Database, through Pathway Commons

PPIAP66 is affected by tunicamycin [PMID 29453283].